Automatic matches of the figure's words to Homo sapiens gene names (unchecked): GRB2, PTEN, MDM2, MTOR, GSK3B, BAD

Caption: Phosphatidylinositol 3-kinase (PI3K) and mitogen-activated protein kinase (MAPK) signaling pathways. Ligand binding to a receptor tyrosine kinase induces PI3K phosphorylation, which in turn converts phosphatidylinositol (4,5)-bisphosphate (PIP2) to phosphatidylinositol (3,4,5)-trisphosphate (PIP3). Phosphatidylinositol-dependent kinase (PDK) is then recruited and activated, which subsequently phosphorylates murine thymoma viral oncogene homolog (AKT). Activated AKT controls fundamental cellular processes such as cell cycle regulation, angiogenesis, survival, and apoptosis via its target molecules. However, the MAPK pathway is initiated by interaction of SRC homology 2 domain containing transforming protein (SHC) with growth factor receptor–bound protein 2 (GRB2) and son of sevenless (SOS), resulting in activation of RAS and downstream MAPK cascade. BAD, Bcl-2 antagonist of cell death; ERK, extracellular signal-regulated kinase; FOXO, forkhead transcription factor; GSK3β, glycogen synthase kinase-3β; MDM2, murine double minute; MEK, mitogen-activated ERK kinase; mTOR, mammalian target of rapamycin; NF-κB, nuclear factor-κB; PTEN, phosphatase and tensin homolog deleted on chromosome 10; STAT, signal transducer and activator of transcription.
Paper: Targeting Signal Transducer and Activator of Transcription Signaling Pathway in Leukemias. Mustafa Benekli, et al. J Clin Oncol. 2009 Sep 10;27(26):4422-4432. PMC2744278, F3
Pathway figure: Phosphatidylinositol 3-kinase (PI3K) and mitogen-activated protein kinase (MAPK) signaling pathways
